Pathway figure: Oncogenic activation of MAPK pathway
Paper: Papillary Thyroid Cancer: Genetic Alterations and Molecular Biomarker Investigations. Mardiaty Iryani Abdullah, et al. Int J Med Sci. 2019;16(3):450-460. PMC6428975, Figure 2

Caption: Oncogenic activation of MAPK pathway. The pathway is triggered by binding of growth factor (GF) to a receptor tyrosine kinase (RTK), which activates the RAS, BRAF, MEK and ERK phosphorylation cascade. MEK: MAPK kinase; ERK: extracellular-signal-regulated kinase.
